GALNT4: pathway-derived functional interactions
Reactome functional interaction network. Organism: Homo sapiens.

- GALNT4 acts on [catalysis] MUC1, MUC12, MUC13, MUC15, MUC16, MUC17, MUC19, MUC2, MUC20, MUC21, MUC3A, MUC3B, MUC4, MUC5AC, MUC5B, MUC6, MUC7, MUCL1.